A KEGG ortholog group

## Functional classification
KEGG Orthology (KO) > Brite Hierarchies > Protein families: genetic information processing > Transcription factors
Transcription factors > Eukaryotic type > Zinc finger > Cys2His2 others

Name of this ortholog: cell wall integrity transcriptional regulator CAS5
KEGG ortholog K21597
Symbol: CAS5

## References
Bruno VM et al. Control of the C. albicans cell wall damage response by transcriptional regulator Cas5. PLoS Pathog 2:e21 (2006) doi:10.1371/journal.ppat.0020021
Chamilos G et al. Candida albicans Cas5, a regulator of cell wall integrity, is required for virulence in murine and toll mutant fly models. J Infect Dis 200:152-7 (2009) doi:10.1086/599363
